ADRA2A-APLP1 complex
Homo sapiens, CORUM

Confocal laser microscopy showed that APLP1 causes a considerable shift of the alpha2A-adrenergic receptor localization from plasma membrane to intracellular compartments. Cotransfection of alpha2A-adrenergic receptor and APLP1 into HEK293 cells significantly increased norepinephrine mediated inhibition of adenylate cyclase activity (PMID: 16531006).

Functions: temperature homeostasis; G protein-coupled receptor signaling pathway; regulation of blood pressure; receptor internalization; regulation of adenylate cyclase activity; adrenergic receptor signaling pathway
Drugs: Alpha2-adrenergic receptor agonists exert potent analgesic and sedative/hypnotic effects. Agonist treatment tended to increase the amount of alpha2A-adrenergic receptor associated with APLP1 while coimmunoprecipitations were not affected by the state of receptor phosphorylation or cotransfection of arrestin-3 (PMID: 16531006).
Cell line: HEK293 cells
Purification: coimmunoprecipitation; gst pull down
Reference: PMID 16531006

Subunits (2):
- APLP1 (amyloid beta precursor like protein 1): Amyloid beta precursor like protein 1
- ADRA2A (adrenoceptor alpha 2A): Alpha-2A adrenergic receptor
